Toxopyrimidine (cpd00939) in ModelSEED biochemistry

formula C6H9N3O, charge 0, mass 139.0; SMILES Cc1ncc(CO)c(N)n1; InChIKey VUTBELPREDJDDH-UHFFFAOYSA-N

Synonyms: (4-amino-2-methylpyrimidin-5-yl)methanol; 2-methyl-4-amino-5-hydroxymethylpyrimidine; 4-Amino-2-methyl-5-pyrimidinemethanol; 4-Amino-5-hydroxymethyl-2-methylpyrimidine; 4-amino-2-methyl-5-hydroxymethylpyrimidine; 4-amino-2-methyl-5-pyrimidinemethanol; 4-amino-5-hydroxymethyl-2-methylpyrimidine; 6-amino-5-hydroxymethyl-2-methylpyrimidine

KEGG C01279; MetaCyc HMP; ChEBI 16892; BiGG 4ahmmp

Formed in:
- H2O + Thiamin <=> H+ + Toxopyrimidine + 4-Methyl-5--2-hydroxyethyl-thiazole (rxn01537, EC 3.5.99.2)
- H+ + AIR => Phosphate + Glycolaldehyde + Toxopyrimidine (rxn09633)
- H2O + AIR <=> 0.5 O2 + Phosphate + H+ + Glycolaldehyde + Toxopyrimidine (rxn09997)
- H2O + 4-Amino-5-aminomethyl-2-methylpyrimidine <=> NH3 + Toxopyrimidine (rxn16839, EC 3.5.99.2)
- Toxopyrimidine [outside] <=> Toxopyrimidine [inside] (rxn29190)
- H2O + Acceptor + 2-{1-[(4-Amino-2-methyl-5-pyrimidinyl)methyl]-2-methyl-1,2-dihydro-3-pyridinyl}ethanol <=> Toxopyrimidine + Donor-H2 + 2-(2-methylpyridin-3-yl)ethanol (rxn48177)
Consumed in:
- ATP + Toxopyrimidine <=> ADP + H+ + 4-Amino-5-phosphomethyl-2-methylpyrimidine (rxn02484, EC 2.7.1.49)
- Toxopyrimidine => AIR (rxn02485)
- GTP + Toxopyrimidine <=> GDP + H+ + 4-Amino-5-phosphomethyl-2-methylpyrimidine (rxn10620)
- UTP + Toxopyrimidine <=> UDP + H+ + 4-Amino-5-phosphomethyl-2-methylpyrimidine (rxn10622)
- CTP + Toxopyrimidine <=> H+ + CDP + 4-Amino-5-phosphomethyl-2-methylpyrimidine (rxn10625)
- ATP + Toxopyrimidine <=> ADP + hydroxymethylpyrimidine phosphate (rxn33503, EC 2.7.1.49)